Reaction: UDPglucose + beta-Citronellol <-> UDP + beta-Citronellyl beta-D-glucoside (SABIO-RK)
MetaNetX Reaction: MNXR144396

Sorghum bicolor: cyanohydrin beta-glucosyltransferase (EC 2.4.1.85), UGT85B1 (Q9SBL1). Source: The in vitro substrate regiospecificity of recombinant UGT85B1, the cyanohydrin glucosyltransferase from Sorghum bicolor (PMID 12946413).
  UDPglucose + beta-Citronellol => UDP + beta-Citronellyl beta-D-glucoside; rate law Michaelis-Menten; recombinant; pH 7.5, 30 °C; kcat/Km(beta-Citronellol) 680 M^-1 s^-1, kcat 0.09 s^-1, concentration(unknown compound) 0.0021 mg/ml, concentration(beta-Citronellol) 1e-05 to 0.005 M, concentration(UDPglucose) 0.0002 M, Km(beta-Citronellol) 0.00013 M